An enzyme class
Reactions measured:
- H2O + Acetyl-CoA <-> Coenzyme A + Acetate
- H2O + (S)-2-Methyl-3-oxopropanoyl-CoA <-> Coenzyme A + Methylmalonate
- H2O + Propanoyl-CoA <-> Coenzyme A + Propanoate
- H2O + Malonyl-CoA <-> Coenzyme A + Malonate
- H2O + 2-Methylmalonyl-CoA <-> Coenzyme A + Methylmalonate

EC 3.1.2.17, (S)-methylmalonyl-CoA hydrolase (SABIO-RK enzyme)
Other names: (S)-methylmalonyl-CoA hydrolase; D-methylmalonyl-coenzyme A hydrolase
Class: Hydrolases > Acting on ester bonds > Thiolester hydrolases